Pathway: 3-deoxy-D-manno-octulosonate biosynthesis
Organism: Helicobacter pylori (strain HPAG1)

Class: Carbohydrate biosynthesis

Sub-pathway: 3-deoxy-D-manno-octulosonate from D-ribulose 5-phosphate
Step 2 of 3: 2-dehydro-3-deoxyphosphooctonate aldolase, gene kdsA (HPAG1_0003), UniProt Q1CVF2, EC 2.5.1.55
  D-arabinose 5-phosphate + phosphoenolpyruvate + H2O = 3-deoxy-alpha-D-manno-2-octulosonate-8-phosphate + phosphate [RHEA:14053]
  Location: Cytoplasm
  Evidence for the pathway: by sequence model
